Arsenic Trioxide (part 12 of 26)
Homo sapiens, Comparative Toxicogenomics Database, MeSH D000077237

- [Arsenic Trioxide results in increased abundance of Arsenic] which results in increased expression of NFE2L2 protein (PMID 33434570)
- Arsenic Trioxide results in increased expression of and affects the localization of NFE2L2 protein (PMID 30317545)
- NFE2L2 mRNA promotes the reaction [Ethionamide results in increased susceptibility to Arsenic Trioxide] (PMID 26708503)
- NFE2L2 mRNA results in decreased susceptibility to Arsenic Trioxide (PMID 26708503)
- NFE2L2 protein affects the susceptibility to Arsenic Trioxide (PMID 20707922)
- NFE2L2 protein inhibits the reaction [Arsenic Trioxide results in increased abundance of Reactive Oxygen Species] (PMID 21327864)
- NFE2L2 protein promotes the reaction [Arsenic Trioxide results in increased expression of NQO1 protein] (PMID 25003661)
- NFE2L2 protein promotes the reaction [Arsenic Trioxide results in increased expression of PPARG mRNA] (PMID 22684020)
- NFE2L2 protein promotes the reaction [Rosiglitazone results in increased susceptibility to Arsenic Trioxide] (PMID 22684020)
- NFE2L2 protein promotes the reaction [Troglitazone results in increased susceptibility to Arsenic Trioxide] (PMID 22684020)
- NFE2L2 protein results in decreased susceptibility to Arsenic Trioxide (PMID 22684020)
- [Resveratrol co-treated with Arsenic Trioxide] results in increased expression of NFE2L2 protein (PMID 29876539)
- Resveratrol promotes the reaction [Arsenic Trioxide results in increased expression of NFE2L2 protein] (PMID 26772155)
- TGM2 protein affects the reaction [[Tretinoin co-treated with Arsenic Trioxide] results in increased expression of NFE2L2 mRNA] (PMID 37446117)
- [Tretinoin co-treated with Arsenic Trioxide] results in increased expression of NFE2L2 mRNA (PMID 37446117)
- Tretinoin inhibits the reaction [Arsenic Trioxide affects the localization of NFE2L2 protein] (PMID 25003661)
- Acetylcysteine inhibits the reaction [Arsenic Trioxide results in decreased activity of NFKB1 protein] (PMID 18922898)
- Arsenic Trioxide inhibits the reaction [RELA protein binds to NFKB1 protein] (PMID 15314284)
- [BIBR 1532 co-treated with Arsenic Trioxide] affects the expression of NFKB1 mRNA (PMID 32645343)
- STAT3 protein inhibits the reaction [Arsenic Trioxide results in decreased expression of NFKB1 protein] (PMID 33634982)
- Arsenic Trioxide inhibits the reaction [Homoharringtonine results in increased expression of NFKB2 protein] (PMID 31307525)
- [Arsenic Trioxide co-treated with Tetradecanoylphorbol Acetate] results in decreased degradation of NFKBIA protein (PMID 16174796)
- Arsenic Trioxide promotes the reaction [Aprepitant results in decreased phosphorylation of NFKBIA protein] (PMID 30145367)
- Arsenic Trioxide promotes the reaction [VS-5584 results in decreased phosphorylation of NFKBIA protein] (PMID 29574283)
- Arsenic Trioxide results in decreased degradation of and results in increased stability of NFKBIA protein (PMID 12560223)
- [BIBR 1532 co-treated with Arsenic Trioxide] affects the expression of NFKBIA mRNA (PMID 32645343)
- [Bortezomib co-treated with Arsenic Trioxide] affects the expression of NFKBIA protein (PMID 18718063)
- [Sulindac co-treated with Arsenic Trioxide] results in decreased phosphorylation of and results in decreased degradation of NFKBIA protein (PMID 18575716)
- [[Sulindac co-treated with Arsenic Trioxide] results in decreased phosphorylation of and results in decreased degradation of NFKBIA protein] which affects the localization of RELA protein (PMID 18575716)
- Arsenic Trioxide results in decreased degradation of and results in increased stability of NFKBIE protein (PMID 12560223)
- Bortezomib inhibits the reaction [Arsenic Trioxide results in decreased expression of NFKBIE mRNA] (PMID 20471514)
- [Arsenic Trioxide co-treated with apatinib] results in decreased expression of NKD1 mRNA (PMID 39223679)
- [sanguinarine co-treated with Arsenic Trioxide] results in increased expression of NLRP1 mRNA (PMID 24345465)
- Bortezomib promotes the reaction [Arsenic Trioxide results in increased expression of NLRP12 mRNA] (PMID 20471514)
- [Arsenic Trioxide co-treated with lipopolysaccharide, Escherichia coli O111 B4] results in increased expression of NLRP3 protein (PMID 30237538)
- N-(1,2,3,5,6,7-hexahydro-S-indacen-4-ylcarbamoyl)-4-(2-hydroxy-2-propanyl)-2-furansulfonamide inhibits the reaction [[Arsenic Trioxide co-treated with lipopolysaccharide, Escherichia coli O111 B4] results in increased expression of NLRP3 protein] (PMID 30237538)
- N-(1,2,3,5,6,7-hexahydro-S-indacen-4-ylcarbamoyl)-4-(2-hydroxy-2-propanyl)-2-furansulfonamide inhibits the reaction [Arsenic Trioxide results in increased expression of NLRP3 protein] (PMID 35226250)
- Taurine inhibits the reaction [[Arsenic Trioxide co-treated with lipopolysaccharide, Escherichia coli O111 B4] results in increased expression of NLRP3 protein] (PMID 30237538)
- NOL3 protein results in decreased susceptibility to Arsenic Trioxide (PMID 20707922)
- 4-amino-1,8-naphthalimide inhibits the reaction [Arsenic Trioxide results in increased expression of NOS2 protein] (PMID 25972196)
- Arsenic Trioxide results in increased phosphorylation of and results in increased activity of NOS3 protein (PMID 18414637)
- 4-(4-(N-benzoylamino)anilino)-6-methoxy-7-(3-(1-morpholino)propoxy)quinazoline inhibits the reaction [Arsenic Trioxide results in decreased expression of NOTCH1 protein] (PMID 31597699)
- Arsenic Trioxide inhibits the reaction [Homoharringtonine results in increased expression of NOTCH1 protein] (PMID 31307525)
- Arsenic Trioxide inhibits the reaction [PROM1 protein results in increased activity of NOTCH1 protein] (PMID 23832679)
- [Arsenic Trioxide results in decreased activity of NOTCH1 protein] which results in decreased phosphorylation of and results in decreased activity of STAT3 protein (PMID 23542114)
- Arsenic Trioxide results in decreased expression of and results in increased phosphorylation of NOTCH1 protein (PMID 31597699)
- benzyloxycarbonylleucyl-leucyl-leucine aldehyde inhibits the reaction [Arsenic Trioxide results in decreased expression of NOTCH1 protein] (PMID 24801890, 31597699)
- BI 2536 inhibits the reaction [Arsenic Trioxide results in decreased expression of NOTCH1 protein] (PMID 31597699)
- NOTCH1 protein results in decreased susceptibility to Arsenic Trioxide (PMID 22949821)
- RO3280 inhibits the reaction [Arsenic Trioxide results in decreased expression of NOTCH1 protein] (PMID 31597699)
- [Arsenic Trioxide co-treated with Homoharringtonine] results in decreased expression of NOTCH2 protein (PMID 31307525)
- [ruxolitinib co-treated with Arsenic Trioxide] results in increased expression of NOX1 mRNA (PMID 30012499)
- Arsenic Trioxide inhibits the reaction [TGFB1 protein results in increased expression of NOX4 mRNA] (PMID 24762191)
- Arsenic Trioxide inhibits the reaction [4-aminophenylarsenoxide binds to NPHP4 protein] (PMID 26598702)
- Arsenic Trioxide inhibits the reaction [4-aminophenylarsenoxide binds to NPLOC4 protein] (PMID 26598702)
- Acetylcysteine inhibits the reaction [NPM1 protein mutant form results in increased susceptibility to Arsenic Trioxide] (PMID 23877794)
- NPM1 protein affects the susceptibility to Arsenic Trioxide (PMID 23877794)
- NPM1 protein mutant form results in increased susceptibility to Arsenic Trioxide (PMID 23877794)
- Acetylcysteine inhibits the reaction [Arsenic Trioxide results in increased expression of NQO1 protein] (PMID 25003661)
- allicin inhibits the reaction [Arsenic Trioxide results in decreased expression of NQO1 protein] (PMID 27561292)
- [Arsenic Trioxide results in increased abundance of Arsenic] which results in increased expression of NQO1 mRNA (PMID 33434570)
- [Arsenic Trioxide results in increased abundance of Arsenic] which results in increased expression of NQO1 protein (PMID 33434570)
- NQO1 protein results in decreased susceptibility to Arsenic Trioxide (PMID 20707922)
- [Resveratrol co-treated with Arsenic Trioxide] results in increased expression of NQO1 protein (PMID 29876539)
- Tretinoin inhibits the reaction [Arsenic Trioxide results in increased expression of NQO1 protein] (PMID 25003661)
- Arsenic Trioxide results in decreased expression of and results in increased degradation of NR3C1 protein (PMID 39059093)
- Diosgenin inhibits the reaction [Arsenic Trioxide results in decreased expression of NR3C1 protein] (PMID 39059093)
- NR3C1 promotes the reaction [Diosgenin inhibits the reaction [Arsenic Trioxide results in decreased expression of PECAM1 protein]] (PMID 39059093)
- NR3C1 promotes the reaction [Diosgenin inhibits the reaction [Arsenic Trioxide results in increased expression of TAGLN protein]] (PMID 39059093)
- Arsenic Trioxide inhibits the reaction [4-aminophenylarsenoxide binds to NSDHL protein] (PMID 26598702)
- Arsenic Trioxide inhibits the reaction [4-aminophenylarsenoxide binds to NTAQ1 protein] (PMID 26598702)
- Arsenic Trioxide inhibits the reaction [4-aminophenylarsenoxide binds to NUBP1 protein] (PMID 26598702)
- Arsenic Trioxide inhibits the reaction [4-aminophenylarsenoxide binds to NUDT10 protein] (PMID 26598702)
- Arsenic Trioxide inhibits the reaction [4-aminophenylarsenoxide binds to NUDT12 protein] (PMID 26598702)
- Arsenic Trioxide inhibits the reaction [4-aminophenylarsenoxide binds to NUDT4 protein] (PMID 26598702)
- NUP37 protein results in decreased susceptibility to Arsenic Trioxide (PMID 20707922)
- 2-(2-amino-3-methoxyphenyl)-4H-1-benzopyran-4-one inhibits the reaction [Arsenic Trioxide results in decreased expression of OCLN protein] (PMID 32683294)
- Acetylcysteine inhibits the reaction [Arsenic Trioxide results in decreased expression of OCLN mRNA] (PMID 32683294)
- Acetylcysteine inhibits the reaction [Arsenic Trioxide results in decreased expression of OCLN protein] (PMID 32683294)
- Resveratrol inhibits the reaction [Arsenic Trioxide results in decreased expression of OCLN protein] (PMID 32683294)
- SB 203580 inhibits the reaction [Arsenic Trioxide results in decreased expression of OCLN protein] (PMID 32683294)
- Arsenic Trioxide inhibits the reaction [4-aminophenylarsenoxide binds to ODC1 protein] (PMID 26598702)
- [Arsenic Trioxide co-treated with Ascorbic Acid] results in decreased expression of OGFOD1 mRNA (PMID 25555879)
- OGG1 protein affects the activity of Arsenic Trioxide (PMID 17101720)
- OGT protein results in increased susceptibility to Arsenic Trioxide (PMID 20707922)
- Arsenic Trioxide inhibits the reaction [4-aminophenylarsenoxide binds to OLIG2 protein] (PMID 26598702)
- [Arsenic Trioxide co-treated with Tretinoin] results in decreased expression of ONECUT2 mRNA (PMID 38179723)
- Arsenic Trioxide inhibits the reaction [4-aminophenylarsenoxide binds to OPTN protein] (PMID 26598702)
- OR2F1 protein results in decreased susceptibility to Arsenic Trioxide (PMID 20707922)
- Arsenic Trioxide inhibits the reaction [4-aminophenylarsenoxide binds to OVOL2 protein] (PMID 26598702)
- P4HTM protein results in decreased susceptibility to Arsenic Trioxide (PMID 20707922)
- Arsenic Trioxide inhibits the reaction [4-aminophenylarsenoxide binds to PABPC4 protein] (PMID 26598702)
- Arsenic Trioxide inhibits the reaction [4-aminophenylarsenoxide binds to PACSIN2 protein] (PMID 26598702)
- Arsenic Trioxide inhibits the reaction [4-aminophenylarsenoxide binds to PAK2 protein] (PMID 26598702)
- [Tretinoin co-treated with Arsenic Trioxide] results in decreased expression of PAK3 mRNA (PMID 15894607)
- [Arsenic Trioxide co-treated with Ascorbic Acid] results in decreased expression of PAPSS1 mRNA (PMID 25555879)
- 17-(dimethylaminoethylamino)-17-demethoxygeldanamycin promotes the reaction [Arsenic Trioxide results in increased cleavage of PARP1 protein] (PMID 19371599)
- 3,4-dihydro-5-(4-(1-piperidinyl)butoxy)-1(2H)-isoquinolinone inhibits the reaction [[Arsenic Trioxide co-treated with phytosphingosine] results in increased activity of PARP1 protein] (PMID 17237268)
- 6-Aminonicotinamide inhibits the reaction [Arsenic Trioxide results in increased cleavage of PARP1 protein] (PMID 25246272)
- Acetylcysteine inhibits the reaction [[Arsenic Trioxide co-treated with Ethacrynic Acid] results in increased cleavage of PARP1 protein] (PMID 23082001)
- Acetylcysteine inhibits the reaction [[Arsenic Trioxide co-treated with phytosphingosine] results in increased activity of PARP1 protein] (PMID 17237268)
- Acetylcysteine inhibits the reaction [Arsenic Trioxide promotes the reaction [Cisplatin results in increased cleavage of PARP1 protein]] (PMID 29944906)
- Acetylcysteine inhibits the reaction [Arsenic Trioxide results in increased cleavage of PARP1 protein] (PMID 25246272)
- Acetylcysteine inhibits the reaction [Arsenic Trioxide results in increased expression of PARP1 protein] (PMID 25972196)
- Acetylcysteine inhibits the reaction [Cisplatin promotes the reaction [Arsenic Trioxide results in increased cleavage of PARP1 protein]] (PMID 29944906)
- Acetylcysteine inhibits the reaction [[monomethylarsonous acid co-treated with dimethylarsinous acid co-treated with Arsenic Trioxide] results in increased cleavage of PARP1 protein] (PMID 29774349)
- Acetylcysteine inhibits the reaction [[sulforaphane co-treated with Arsenic Trioxide] results in increased cleavage of PARP1 protein] (PMID 22922937)
- Acetylcysteine inhibits the reaction [[Sulindac co-treated with Arsenic Trioxide] results in increased cleavage of PARP1 protein] (PMID 18281123)
- [Arsenic Trioxide co-treated with apatinib] results in increased cleavage of PARP1 protein (PMID 39223679)
- [Arsenic Trioxide co-treated with Bortezomib] results in increased degradation of PARP1 protein (PMID 17495969)
- [Arsenic Trioxide co-treated with Ethacrynic Acid] results in increased cleavage of PARP1 protein (PMID 23082001)
- [Arsenic Trioxide co-treated with PD 173074] results in increased expression of PARP1 protein modified form (PMID 27794399)
- [Arsenic Trioxide co-treated with phytosphingosine] results in increased activity of PARP1 protein (PMID 17237268)
- [Arsenic Trioxide co-treated with phytosphingosine] results in increased cleavage of PARP1 protein (PMID 17237268)
- [Arsenic Trioxide co-treated with Plant Extracts] results in increased cleavage of PARP1 protein (PMID 26160715)
- Arsenic Trioxide promotes the reaction [Chloroquine results in increased cleavage of PARP1 protein] (PMID 30338810)
- Arsenic Trioxide promotes the reaction [Cisplatin results in increased cleavage of PARP1 protein] (PMID 29944906)
- Arsenic Trioxide promotes the reaction [Curcumin results in increased expression of PARP1 protein modified form] (PMID 27430728)
- Arsenic Trioxide promotes the reaction [Dasatinib results in increased cleavage of PARP1 protein] (PMID 29266867)
- Arsenic Trioxide promotes the reaction [Matrines results in increased cleavage of PARP1 protein] (PMID 23700110)
- Arsenic Trioxide promotes the reaction [pralsetinib results in increased cleavage of PARP1 protein] (PMID 37301138)
- Arsenic Trioxide promotes the reaction [Zoledronic Acid results in increased cleavage of PARP1 protein] (PMID 20977926)
- Arsenic Trioxide results in increased cleavage of and results in increased activity of PARP1 protein (PMID 19408305)
- [Arsenic Trioxide results in increased susceptibility to PD 173074] which results in increased expression of PARP1 protein modified form (PMID 27794399)
- benzyloxycarbonyl-valyl-alanyl-aspartic acid analog inhibits the reaction [[Arsenic Trioxide co-treated with Ethacrynic Acid] results in increased cleavage of PARP1 protein] (PMID 23082001)
- benzyloxycarbonyl-valyl-alanyl-aspartic acid analog inhibits the reaction [Arsenic Trioxide results in increased cleavage of PARP1 protein] (PMID 29774349)
- benzyloxycarbonyl-valyl-alanyl-aspartic acid analog inhibits the reaction [[monomethylarsonous acid co-treated with dimethylarsinous acid co-treated with Arsenic Trioxide] results in increased cleavage of PARP1 protein] (PMID 29774349)
- Cisplatin promotes the reaction [Arsenic Trioxide results in increased cleavage of PARP1 protein] (PMID 29944906)
- Curcumin promotes the reaction [Arsenic Trioxide results in increased expression of PARP1 protein modified form] (PMID 27430728)
- [Dasatinib co-treated with Arsenic Trioxide] results in increased cleavage of PARP1 protein (PMID 29266867)
- Dasatinib promotes the reaction [Arsenic Trioxide results in increased cleavage of PARP1 protein] (PMID 29266867)
- Deoxyglucose inhibits the reaction [Arsenic Trioxide results in increased cleavage of PARP1 protein] (PMID 25246272)
- Dithiothreitol inhibits the reaction [Arsenic Trioxide results in increased cleavage of PARP1 protein] (PMID 18022205)
- [Genistein co-treated with Arsenic Trioxide] results in increased cleavage of PARP1 protein (PMID 21078540)
- KNK 437 promotes the reaction [Arsenic Trioxide results in increased cleavage of PARP1 protein] (PMID 19371599)
- Matrines promotes the reaction [Arsenic Trioxide results in increased cleavage of PARP1 protein] (PMID 23700110)
- [monomethylarsonous acid co-treated with dimethylarsinous acid co-treated with Arsenic Trioxide] results in increased cleavage of PARP1 protein (PMID 29774349)
- [PD 173074 results in increased susceptibility to Arsenic Trioxide] which results in increased expression of PARP1 protein modified form (PMID 27794399)
- [pifithrin co-treated with Arsenic Trioxide] results in decreased expression of PARP1 protein (PMID 35030298)
- [pifithrin co-treated with Arsenic Trioxide] results in increased cleavage of PARP1 protein (PMID 35030298)
- PRDX3 protein affects the reaction [Arsenic Trioxide results in increased cleavage of and results in increased activity of PARP1 protein] (PMID 19408305)
- pyrazolanthrone inhibits the reaction [[Arsenic Trioxide co-treated with Ethacrynic Acid] results in increased cleavage of PARP1 protein] (PMID 23082001)
- pyrazolanthrone inhibits the reaction [Arsenic Trioxide results in increased cleavage of PARP1 protein] (PMID 16328441)
- pyrazolanthrone inhibits the reaction [[Sulindac co-treated with Arsenic Trioxide] results in increased cleavage of PARP1 protein] (PMID 18281123)
- SB 203580 inhibits the reaction [Arsenic Trioxide results in increased cleavage of PARP1 protein] (PMID 16328441)
- [sulforaphane co-treated with Arsenic Trioxide] results in increased cleavage of PARP1 protein (PMID 22922937)
- [Sulindac co-treated with Arsenic Trioxide] results in increased cleavage of PARP1 protein (PMID 18281123)
- TGIF1 mutant form promotes the reaction [Arsenic Trioxide results in increased cleavage of PARP1 protein] (PMID 25791921)
- TGIF1 protein inhibits the reaction [Arsenic Trioxide results in increased cleavage of PARP1 protein] (PMID 25791921)
- PCBD1 protein results in decreased susceptibility to Arsenic Trioxide (PMID 20707922)
- Arsenic Trioxide inhibits the reaction [4-aminophenylarsenoxide binds to PCBP1 protein] (PMID 26598702)
- Arsenic Trioxide inhibits the reaction [4-aminophenylarsenoxide binds to PCBP2 protein] (PMID 26598702)
- Arsenic Trioxide inhibits the reaction [4-aminophenylarsenoxide binds to PCDH17 protein] (PMID 26598702)
- PCM1 protein results in increased susceptibility to Arsenic Trioxide (PMID 20707922)
- Arsenic Trioxide inhibits the reaction [4-aminophenylarsenoxide binds to PCSK7 protein] (PMID 26598702)
- Arsenic Trioxide inhibits the reaction [4-aminophenylarsenoxide binds to PDCD2 protein] (PMID 26598702)
- [Tretinoin co-treated with Arsenic Trioxide] affects the expression of PDE4DIP mRNA (PMID 15894607)
- PDXK protein results in decreased susceptibility to Arsenic Trioxide (PMID 20707922)
- Diosgenin inhibits the reaction [Arsenic Trioxide results in decreased expression of PECAM1 protein] (PMID 39059093)
- [Tretinoin co-treated with Arsenic Trioxide] results in increased expression of PECAM1 mRNA (PMID 15894607)
- [Tretinoin co-treated with Arsenic Trioxide] results in decreased expression of PEX3 mRNA (PMID 15894607)
- [Arsenic Trioxide co-treated with Ascorbic Acid] results in increased expression of PFAS mRNA (PMID 25555879)
- Arsenic Trioxide promotes the reaction [Ascorbic Acid results in decreased expression of PFKM mRNA] (PMID 38160894)
- Arsenic Trioxide promotes the reaction [Ascorbic Acid results in decreased expression of PFKM protein] (PMID 38160894)
- [Ascorbic Acid co-treated with Arsenic Trioxide] results in decreased expression of PFKM protein (PMID 38160894)
- Ascorbic Acid promotes the reaction [Arsenic Trioxide results in decreased expression of PFKM mRNA] (PMID 38160894)
- Ascorbic Acid promotes the reaction [Arsenic Trioxide results in decreased expression of PFKM protein] (PMID 38160894)
- Arsenic Trioxide inhibits the reaction [4-aminophenylarsenoxide binds to PFN2 protein] (PMID 26598702)
- Arsenic Trioxide inhibits the reaction [4-aminophenylarsenoxide binds to PFN4 protein] (PMID 26598702)
- Arsenic Trioxide inhibits the reaction [4-aminophenylarsenoxide binds to PGD protein] (PMID 26598702)
- PGD protein results in decreased susceptibility to Arsenic Trioxide (PMID 20707922)
- [Tretinoin co-treated with Arsenic Trioxide] results in increased expression of PGD mRNA (PMID 15894607)
- Arsenic Trioxide inhibits the reaction [4-aminophenylarsenoxide binds to PGK1 protein] (PMID 26598702)
- Arsenic Trioxide promotes the reaction [Ascorbic Acid results in decreased expression of PGK1 mRNA] (PMID 38160894)
- Arsenic Trioxide promotes the reaction [Ascorbic Acid results in decreased expression of PGK1 protein] (PMID 38160894)
- [Ascorbic Acid co-treated with Arsenic Trioxide] results in decreased expression of PGK1 protein (PMID 38160894)
- Ascorbic Acid promotes the reaction [Arsenic Trioxide results in decreased expression of PGK1 mRNA] (PMID 38160894)
- Ascorbic Acid promotes the reaction [Arsenic Trioxide results in decreased expression of PGK1 protein] (PMID 38160894)
- Arsenic Trioxide inhibits the reaction [4-aminophenylarsenoxide binds to PGM1 protein] (PMID 26598702)
- Arsenic Trioxide promotes the reaction [Ascorbic Acid results in decreased expression of PGM1 mRNA] (PMID 38160894)
- Arsenic Trioxide promotes the reaction [Ascorbic Acid results in decreased expression of PGM1 protein] (PMID 38160894)
- [Ascorbic Acid co-treated with Arsenic Trioxide] results in decreased expression of PGM1 protein (PMID 38160894)
- Ascorbic Acid promotes the reaction [Arsenic Trioxide results in decreased expression of PGM1 mRNA] (PMID 38160894)
- Ascorbic Acid promotes the reaction [Arsenic Trioxide results in decreased expression of PGM1 protein] (PMID 38160894)
- Arsenic Trioxide inhibits the reaction [4-aminophenylarsenoxide binds to PGM3 protein] (PMID 26598702)
- Arsenic Trioxide inhibits the reaction [4-aminophenylarsenoxide binds to PHB1 protein] (PMID 26598702)
- Arsenic Trioxide inhibits the reaction [4-aminophenylarsenoxide binds to PHGDH protein] (PMID 26598702)
- Arsenic Trioxide inhibits the reaction [4-aminophenylarsenoxide binds to PHOSPHO2 protein] (PMID 26598702)
- Arsenic Trioxide inhibits the reaction [4-aminophenylarsenoxide binds to PHYHIPL protein] (PMID 26598702)
- PIAS1 protein promotes the reaction [Arsenic Trioxide results in increased degradation of PML protein] (PMID 22406621)
- Arsenic Trioxide inhibits the reaction [4-aminophenylarsenoxide binds to PIGH protein] (PMID 26598702)
- [Arsenic Trioxide binds to PIN1 protein] affects the reaction [Arsenic Trioxide results in decreased expression of RAB2A protein] (PMID 30093655)
- [Arsenic Trioxide binds to PIN1 protein] affects the reaction [Arsenic Trioxide results in decreased expression of RELA protein] (PMID 30093655)
- [Arsenic Trioxide co-treated with NVP-BKM120] results in decreased expression of PIN1 mRNA (PMID 31539632)
- [Arsenic Trioxide co-treated with Tretinoin] results in decreased expression of PIN1 protein (PMID 30093655)
- Arsenic Trioxide promotes the reaction [Tretinoin results in decreased expression of and results in increased degradation of PIN1 protein] (PMID 30093655)
- Arsenic Trioxide results in decreased expression of and results in increased degradation of PIN1 protein (PMID 30093655)
- benzyloxycarbonylleucyl-leucyl-leucine aldehyde inhibits the reaction [Arsenic Trioxide results in decreased expression of PIN1 protein] (PMID 30093655)
- PIN1 protein affects the reaction [Arsenic Trioxide results in decreased expression of RAB2A protein] (PMID 30093655)
- PIN1 protein affects the reaction [Arsenic Trioxide results in decreased expression of RELA protein] (PMID 30093655)
- PIN1 protein affects the susceptibility to Arsenic Trioxide (PMID 30093655)
- Tretinoin promotes the reaction [Arsenic Trioxide results in decreased expression of and results in increased degradation of PIN1 protein] (PMID 30093655)
- Tretinoin promotes the reaction [Arsenic Trioxide results in increased degradation of PIN1 protein] (PMID 30093655)
- 3-(2,4-dichloro-5-methoxyphenyl)-2-sulfanyl-4(3H)-quinazolinone inhibits the reaction [Arsenic Trioxide results in increased expression of PINK1 protein] (PMID 27318970)
- Cyclosporine inhibits the reaction [Arsenic Trioxide results in increased expression of PINK1 protein] (PMID 27318970)
- PIP4K2C protein results in increased susceptibility to Arsenic Trioxide (PMID 22496355)
- Arsenic Trioxide inhibits the reaction [4-aminophenylarsenoxide binds to PIP4P1 protein] (PMID 26598702)
- Arsenic Trioxide promotes the reaction [Ascorbic Acid results in decreased expression of PKM mRNA] (PMID 38160894)
- Arsenic Trioxide promotes the reaction [Ascorbic Acid results in decreased expression of PKM protein] (PMID 38160894)
- [Ascorbic Acid co-treated with Arsenic Trioxide] results in decreased expression of PKM protein (PMID 38160894)
- Ascorbic Acid promotes the reaction [Arsenic Trioxide results in decreased expression of PKM mRNA] (PMID 38160894)
- Ascorbic Acid promotes the reaction [Arsenic Trioxide results in decreased expression of PKM protein] (PMID 38160894)
- PKM protein inhibits the reaction [Arsenic Trioxide results in decreased expression of VIM mRNA] (PMID 31003765)
- PKM protein inhibits the reaction [Arsenic Trioxide results in decreased expression of VIM protein] (PMID 31003765)
- [Tretinoin co-treated with Arsenic Trioxide] results in increased expression of PKM mRNA (PMID 15894607)
- Arsenic Trioxide inhibits the reaction [4-aminophenylarsenoxide binds to PKNOX2 protein] (PMID 26598702)
- PKP3 protein results in decreased susceptibility to Arsenic Trioxide (PMID 20707922)
- Arsenic Trioxide inhibits the reaction [4-aminophenylarsenoxide binds to PLA2G6 protein] (PMID 26598702)
- Arsenic Trioxide inhibits the reaction [4-aminophenylarsenoxide binds to PLA2R1 protein] (PMID 26598702)
- Acetylcysteine inhibits the reaction [Arsenic Trioxide results in decreased secretion of PLAU protein] (PMID 15962302)
- Arsenic Trioxide inhibits the reaction [Tetradecanoylphorbol Acetate results in increased secretion of PLAU protein] (PMID 15962302)
- Arsenic Trioxide promotes the reaction [Silybin results in decreased expression of PLAU mRNA] (PMID 21969006)
- Arsenic Trioxide results in decreased expression of and results in decreased secretion of PLAU protein (PMID 15962302)
- [Silybin co-treated with Arsenic Trioxide] results in decreased expression of PLAU mRNA (PMID 21969006)
- Silybin promotes the reaction [Arsenic Trioxide results in decreased expression of PLAU mRNA] (PMID 21969006)
- Arsenic Trioxide inhibits the reaction [4-aminophenylarsenoxide binds to PLCD1 protein] (PMID 26598702)
- PLEK2 protein results in decreased susceptibility to Arsenic Trioxide (PMID 20707922)
- PLEKHA6 protein results in decreased susceptibility to Arsenic Trioxide (PMID 20707922)
- PLEKHG3 protein results in decreased susceptibility to Arsenic Trioxide (PMID 20707922)
- PLEKHG6 protein results in decreased susceptibility to Arsenic Trioxide (PMID 20707922)
- Arsenic Trioxide inhibits the reaction [4-aminophenylarsenoxide binds to PLEKHM2 protein] (PMID 26598702)
- PLEKHO1 protein results in increased susceptibility to Arsenic Trioxide (PMID 20707922)
- 4-(4-(N-benzoylamino)anilino)-6-methoxy-7-(3-(1-morpholino)propoxy)quinazoline inhibits the reaction [Arsenic Trioxide results in increased phosphorylation of PLK1 protein] (PMID 31597699)
- BI 2536 inhibits the reaction [Arsenic Trioxide results in increased phosphorylation of PLK1 protein] (PMID 31597699)
- RO3280 inhibits the reaction [Arsenic Trioxide results in increased phosphorylation of PLK1 protein] (PMID 31597699)
- PLLP protein results in decreased susceptibility to Arsenic Trioxide (PMID 20707922)
- PLPP2 protein results in decreased susceptibility to Arsenic Trioxide (PMID 20707922)
- PLXNB2 protein results in decreased susceptibility to Arsenic Trioxide (PMID 20707922)
- [Arsenic Trioxide co-treated with Bortezomib] results in decreased expression of PMAIP1 mRNA (PMID 25913414)
- [Bortezomib co-treated with Arsenic Trioxide] results in increased expression of PMAIP1 protein (PMID 21518486)
- [sanguinarine co-treated with Arsenic Trioxide] results in increased expression of PMAIP1 mRNA (PMID 24345465)
- Arsenic Trioxide affects the localization of and results in decreased expression of PML protein (PMID 9450572)
- Arsenic Trioxide affects the reaction [SUMO2 protein binds to PML protein] (PMID 26060329)
- [Arsenic Trioxide affects the reaction [SUMO2 protein binds to PML protein]] promotes the reaction [SUMO1 protein binds to PML protein] (PMID 26060329)
- [Arsenic Trioxide affects the reaction [SUMO2 protein binds to PML protein]] which results in increased ubiquitination of PML protein (PMID 26060329)
